Relations of Homo sapiens RBIS in Comparative Toxicogenomics Database, through Pathway Commons
Pathway Commons computed the links between genes from records about chemicals. Many just mean that two genes share a chemical or a treatment in the cited papers.

RBIS has its state changed by AQP7 [PMID 11972053, 32406909]; AQP9 [PMID 11972053, 19341753, 32406909]; AS3MT [PMID 28537708, 32406909]; CTSL [PMID 23968587, 32406909]; GSTO1 [PMID 16930657, 32406909]; PNP [PMID 12928150, 19248796, 32406909]; SLCO1B1 [PMID 16479312, 32406909].
RBIS is affected by 4,4'-sulfonyldiphenol [PMID 31601247]; Copper [PMID 24690739]; Resveratrol [PMID 23557933]; aflatoxin B1 [PMID 27153756]; aflatoxin M1 [PMID 30928695]; aristolochic acid A [PMID 33212167]; arsenite(3-) [PMID 32406909]; butan-1-ol [PMID 29432896]; cadmium atom [PMID 24376830]; chloropicrin [PMID 26352163]; cisplatin [PMID 27392435]; cyclosporin A [PMID 25562108]; dicrotophos [PMID 28302478]; disulfiram [PMID 24690739]; fulvestrant [PMID 31601247]; leflunomide [PMID 28988120]; quercetin [PMID 21632981]; ribonucleotide; sunitinib [PMID 31533062]; valproic acid [PMID 23179753, 25979313, 29154799].
RBIS is in a complex with G3BP1.